Drug: Dactolisib (USAN/INN)
KEGG drug D10552

Properties:
Formula: C30H23N5O
Exact mass: 469.1903
Mol weight: 469.5365

Efficacy:
Antineoplastic, Phosphatidylinositol 3-kinase inhibitor

Targets:
PIK3C
MTOR

Pathways of the targets:
PI3K-Akt signaling pathway (hsa04151)
Pathways in cancer (hsa05200)

Classification:
Target-based classification of drugs > Protein kinases > Serine/threonine kinases > Other > MTOR
Target-based classification of drugs > Enzymes > Transferases (EC2) > Phosphotransferase > PIK3C

Comment:
Chemical structure group: DG01826

Cross-references:
CAS: 915019-65-7
PubChem: 254741514
ChEMBL: CHEMBL1879463
